SynGO synapse annotation of Igsf9
GO-CAM causal activity model. Organism: Rattus norvegicus.
Rationale: Dasm1 Controls Synapse Maturation "One emerging model of excitatory synapse maturation is the "silent synapse" hypothesis (2-5). In neurons in which Dasm1 function is perturbed by expressing Dasm1 RNAi, the cytoplasmic tail deletion mutant, or the isolated cytoplasmic tail, we found that AMPA-R-mediated, but not NMDA-R-mediated, synaptic transmission is specifically reduced, raising the possibility that Dasm1 is involved in synapse maturation, specifically the activation of silent synapses. This possibility was pursued by examining the fraction of synaptic transmission failures (failure rate) evoked with minimal stimulation at both hyperpolarized (-60 mV) and depolarized (+55 mV) potentials in neurons expressing the dominant negative proteins [either Dasm1(delC)EGFP or EGFP-Dasm1(C200)] and nearby uninfected control neurons (Fig. 5). Compared with nearby uninfected control neurons, the evoked synaptic transmission onto neurons expressing Dasm1(delC)-EGFP (Fig. 5A) showed a greater failure rate when neurons were clamped at the -60 mV, but not when clamped at +55 mV. Thus, there are more silent synapses in neurons expressing Dasm1(delC)-EGFP (uninf, 21 ± 6%, n = 39; inf, 53 ± 7%, n = 37; P < 0.001) (Fig. 5C). Similar results were obtained for EGFP-Dasm1(C200) (uninf, 28 ± 4%, n = 20; inf, 48 ± 5%, n = 27; P < 0.01) (Fig. 5 B and D). These results suggest that Dasm1 is involved in "awakening" the silent synapses and thus promoting synaptic maturation.". Experimental description: M&M: "Rat brain subcellular fractionation was performed according to ..." Although not explicitly described, we assume that the GFP constructs used rat sequences as inferred from M&M for Y2H; "The bait plasmid expressing the last 60 aa of Dasm1 fused with Gal4 DNA-binding domain in pPC97 vector was used to screen a rat brain cDNA library fused to Gal4 transcriptional activation domain in pPC86 vector."

Annotated activities:
1. activity of Igsf9 [cell-based assay, over expression analysis, patch-clamp recording: PMID 15340156]
   part of: regulation of synapse maturation (occurs in glutamatergic synapse (part of hippocampal formation)) [PMID 15340156]

Gene products: Igsf9